Mx1 (MGI:MGI:97243)
Organism: Mus musculus
Type: Gene Ontology causal activity model

Annotated activities:
- Mx1 has GTP binding [PMID 11932237]
- Mx1 has GTPase activity [PMID 11932237]
- Mx1 acts causally upstream of or within response to virus [PMID 11932237]
- Mx1 acts causally upstream of or within innate immune response [PMID 11932237]
- Mx1 has protein binding [PMID 11716541]
Other statements:
- Mx1 (located in nucleus) [PMID 11932237]